A lipid-related gene of Homo sapiens (LIPID MAPS Proteome Database).

EC Number: 1.14.99.36
Summary: Vitamin A metabolism is important for vital processes such as vision, embryonic development, cell differentiation, and membrane and skin protection. The protein encoded by this gene is a key enzyme in beta-carotene metabolism to vitamin A. It catalyzes the oxidative cleavage of beta,beta-carotene into two retinal molecules. [provided by RefSeq, Jul 2008]
Catalytic Activity: Beta-carotene + O(2) = 2 all-trans-retinal.
Cofactor: Name=Fe(2+); Xref=ChEBI
Disease: Hypercarotenemia and vitamin A deficiency, autosomal dominant (ADHVAD) [MIM
Function: Symmetrically cleaves beta-carotene into two molecules of retinal. The reaction proceeds in three stages, epoxidation of the 15,15'-double bond, hydration of the double bond leading to ring opening, and oxidative cleavage of the diol formed.
Pathway: Cofactor metabolism; retinol metabolism.
Similarity: Belongs to the carotenoid oxygenase family.
Tissue Specificity: Highly expressed in retinal pigment epithelium. Also expressed in kidney, testis, liver, brain, small intestine and colon.
KEGG pathways: Retinol metabolism
Reactome pathways: Retinoid metabolism and transport
GO function: beta-carotene 15,15'-monooxygenase activity (IDA); metal ion binding (IEA); monooxygenase activity (IEA)
GO process: phototransduction, visible light (TAS); retinal metabolic process (NAS); retinoid metabolic process (IDA); retinol metabolic process (IEA); vitamin A biosynthetic process (NAS)
GO component: cytosol (TAS)
Domains: Carotenoid oxygenase

Together, these records describe BCO1, beta-carotene oxygenase 1 (Homo sapiens).